Inulin (part 5 of 9)
Mus musculus, Comparative Toxicogenomics Database, MeSH D007444

- [perfluorooctane sulfonic acid co-treated with Inulin] results in decreased expression of IFI27 mRNA (PMID 36331819)
- [perfluorooctane sulfonic acid co-treated with Inulin] results in increased expression of IFI27L2B mRNA (PMID 36331819)
- [perfluorooctane sulfonic acid co-treated with Inulin] results in decreased expression of IFIH1 mRNA (PMID 36331819)
- [perfluorooctane sulfonic acid co-treated with Inulin] results in decreased expression of IFITM2 mRNA (PMID 36331819)
- [perfluorooctane sulfonic acid co-treated with Inulin] results in decreased expression of IFRD1 mRNA (PMID 36331819)
- [perfluorooctane sulfonic acid co-treated with Inulin] results in increased expression of IFRD2 mRNA (PMID 36331819)
- [perfluorooctane sulfonic acid co-treated with Inulin] results in increased expression of IFT52 mRNA (PMID 36331819)
- [perfluorooctane sulfonic acid co-treated with Inulin] results in decreased expression of IGF1 mRNA (PMID 36331819)
- [perfluorooctane sulfonic acid co-treated with Inulin] results in increased expression of IGF2R mRNA (PMID 36331819)
- [perfluorooctane sulfonic acid co-treated with Inulin] results in decreased expression of IGFBP1 mRNA (PMID 36331819)
- [perfluorooctane sulfonic acid co-treated with Inulin] results in decreased expression of IGFBP4 mRNA (PMID 36331819)
- [perfluorooctane sulfonic acid co-treated with Inulin] results in decreased expression of IGHA mRNA (PMID 36331819)
- [perfluorooctane sulfonic acid co-treated with Inulin] results in decreased expression of IGHV7-1 mRNA (PMID 36331819)
- [perfluorooctane sulfonic acid co-treated with Inulin] results in decreased expression of IGKV5-43 mRNA (PMID 36331819)
- [perfluorooctane sulfonic acid co-treated with Inulin] results in decreased expression of IGSF9 mRNA (PMID 36331819)
- [perfluorooctane sulfonic acid co-treated with Inulin] results in decreased expression of IKBIP mRNA (PMID 36331819)
- [perfluorooctane sulfonic acid co-treated with Inulin] results in increased expression of IKBKE mRNA (PMID 36331819)
- [perfluorooctane sulfonic acid co-treated with Inulin] results in decreased expression of IL17D mRNA (PMID 36331819)
- [perfluorooctane sulfonic acid co-treated with Inulin] results in increased expression of IL17RB mRNA (PMID 36331819)
- [perfluorooctane sulfonic acid co-treated with Inulin] results in increased expression of ILDR2 mRNA (PMID 36331819)
- [perfluorooctane sulfonic acid co-treated with Inulin] results in increased expression of IMMP2L mRNA (PMID 36331819)
- [perfluorooctane sulfonic acid co-treated with Inulin] results in decreased expression of IMPA1 mRNA (PMID 36331819)
- [perfluorooctane sulfonic acid co-treated with Inulin] results in increased expression of IMPG2 mRNA (PMID 36331819)
- [perfluorooctane sulfonic acid co-treated with Inulin] results in increased expression of INF2 mRNA (PMID 36331819)
- [perfluorooctane sulfonic acid co-treated with Inulin] results in decreased expression of INHBC mRNA (PMID 36331819)
- [perfluorooctane sulfonic acid co-treated with Inulin] results in decreased expression of INHBE mRNA (PMID 36331819)
- [perfluorooctane sulfonic acid co-treated with Inulin] results in increased expression of INMT mRNA (PMID 36331819)
- [perfluorooctane sulfonic acid co-treated with Inulin] results in decreased expression of INSIG2 mRNA (PMID 36331819)
- [perfluorooctane sulfonic acid co-treated with Inulin] results in increased expression of IPO5 mRNA (PMID 36331819)
- [perfluorooctane sulfonic acid co-treated with Inulin] results in increased expression of IQSEC2 mRNA (PMID 36331819)
- [perfluorooctane sulfonic acid co-treated with Inulin] results in decreased expression of IRF2BP1 mRNA (PMID 36331819)
- [perfluorooctane sulfonic acid co-treated with Inulin] results in decreased expression of IRF2BP2 mRNA (PMID 36331819)
- [perfluorooctane sulfonic acid co-treated with Inulin] results in decreased expression of IRF9 mRNA (PMID 36331819)
- [perfluorooctane sulfonic acid co-treated with Inulin] results in decreased expression of IRS2 mRNA (PMID 36331819)
- [perfluorooctane sulfonic acid co-treated with Inulin] results in increased expression of ISCU mRNA (PMID 36331819)
- [perfluorooctane sulfonic acid co-treated with Inulin] results in decreased expression of ISLR mRNA (PMID 36331819)
- [perfluorooctane sulfonic acid co-treated with Inulin] results in decreased expression of ISYNA1 mRNA (PMID 36331819)
- [perfluorooctane sulfonic acid co-treated with Inulin] results in decreased expression of ITGA5 mRNA (PMID 36331819)
- [perfluorooctane sulfonic acid co-treated with Inulin] results in decreased expression of ITGA8 mRNA (PMID 36331819)
- [perfluorooctane sulfonic acid co-treated with Inulin] results in decreased expression of ITGB4 mRNA (PMID 36331819)
- [perfluorooctane sulfonic acid co-treated with Inulin] results in decreased expression of ITGBL1 mRNA (PMID 36331819)
- [perfluorooctane sulfonic acid co-treated with Inulin] results in decreased expression of ITIH1 mRNA (PMID 36331819)
- [perfluorooctane sulfonic acid co-treated with Inulin] results in decreased expression of ITIH2 mRNA (PMID 36331819)
- [perfluorooctane sulfonic acid co-treated with Inulin] results in decreased expression of ITIH3 mRNA (PMID 36331819)
- [perfluorooctane sulfonic acid co-treated with Inulin] results in decreased expression of ITIH4 mRNA (PMID 36331819)
- [perfluorooctane sulfonic acid co-treated with Inulin] results in decreased expression of ITPKA mRNA (PMID 36331819)
- [perfluorooctane sulfonic acid co-treated with Inulin] results in decreased expression of IWS1 mRNA (PMID 36331819)
- [perfluorooctane sulfonic acid co-treated with Inulin] results in decreased expression of JAK1 mRNA (PMID 36331819)
- [perfluorooctane sulfonic acid co-treated with Inulin] results in increased expression of JMJD8 mRNA (PMID 36331819)
- [perfluorooctane sulfonic acid co-treated with Inulin] results in increased expression of JPH1 mRNA (PMID 36331819)
- [perfluorooctane sulfonic acid co-treated with Inulin] results in decreased expression of JUN mRNA (PMID 36331819)
- [perfluorooctane sulfonic acid co-treated with Inulin] results in decreased expression of KANSL1 mRNA (PMID 36331819)
- [perfluorooctane sulfonic acid co-treated with Inulin] results in decreased expression of KAT7 mRNA (PMID 36331819)
- [perfluorooctane sulfonic acid co-treated with Inulin] results in decreased expression of KAZALD1 mRNA (PMID 36331819)
- [perfluorooctane sulfonic acid co-treated with Inulin] results in increased expression of KBTBD12 mRNA (PMID 36331819)
- [perfluorooctane sulfonic acid co-treated with Inulin] results in decreased expression of KCNC3 mRNA (PMID 36331819)
- [perfluorooctane sulfonic acid co-treated with Inulin] results in decreased expression of KCNIP3 mRNA (PMID 36331819)
- [perfluorooctane sulfonic acid co-treated with Inulin] results in decreased expression of KCNK1 mRNA (PMID 36331819)
- [perfluorooctane sulfonic acid co-treated with Inulin] results in decreased expression of KCNK10 mRNA (PMID 36331819)
- [perfluorooctane sulfonic acid co-treated with Inulin] results in increased expression of KCNK5 mRNA (PMID 36331819)
- [perfluorooctane sulfonic acid co-treated with Inulin] results in decreased expression of KCNMA1 mRNA (PMID 36331819)
- [perfluorooctane sulfonic acid co-treated with Inulin] results in decreased expression of KCNN4 mRNA (PMID 36331819)
- [perfluorooctane sulfonic acid co-treated with Inulin] results in decreased expression of KCTD13 mRNA (PMID 36331819)
- [perfluorooctane sulfonic acid co-treated with Inulin] results in decreased expression of KCTD17 mRNA (PMID 36331819)
- [perfluorooctane sulfonic acid co-treated with Inulin] results in decreased expression of KDELC1 mRNA (PMID 36331819)
- [perfluorooctane sulfonic acid co-treated with Inulin] results in decreased expression of KDM2A mRNA (PMID 36331819)
- [perfluorooctane sulfonic acid co-treated with Inulin] results in decreased expression of KDM4A mRNA (PMID 36331819)
- [perfluorooctane sulfonic acid co-treated with Inulin] results in increased expression of KDSR mRNA (PMID 36331819)
- [perfluorooctane sulfonic acid co-treated with Inulin] results in increased expression of KEG1 mRNA (PMID 36331819)
- [perfluorooctane sulfonic acid co-treated with Inulin] results in decreased expression of KIF21B mRNA (PMID 36331819)
- [perfluorooctane sulfonic acid co-treated with Inulin] results in decreased expression of KIF22 mRNA (PMID 36331819)
- [perfluorooctane sulfonic acid co-treated with Inulin] results in decreased expression of KIFC3 mRNA (PMID 36331819)
- [perfluorooctane sulfonic acid co-treated with Inulin] results in decreased expression of KIN mRNA (PMID 36331819)
- [perfluorooctane sulfonic acid co-treated with Inulin] results in decreased expression of KLB mRNA (PMID 36331819)
- [perfluorooctane sulfonic acid co-treated with Inulin] results in decreased expression of KLC3 mRNA (PMID 36331819)
- [perfluorooctane sulfonic acid co-treated with Inulin] results in decreased expression of KLF10 mRNA (PMID 36331819)
- [perfluorooctane sulfonic acid co-treated with Inulin] results in decreased expression of KLF5 mRNA (PMID 36331819)
- [perfluorooctane sulfonic acid co-treated with Inulin] results in decreased expression of KLHDC3 mRNA (PMID 36331819)
- [perfluorooctane sulfonic acid co-treated with Inulin] results in increased expression of KLHL5 mRNA (PMID 36331819)
- [perfluorooctane sulfonic acid co-treated with Inulin] results in decreased expression of KMT2C mRNA (PMID 36331819)
- [perfluorooctane sulfonic acid co-treated with Inulin] results in increased expression of KMT5A mRNA (PMID 36331819)
- [perfluorooctane sulfonic acid co-treated with Inulin] results in decreased expression of KNG2 mRNA (PMID 36331819)
- [perfluorooctane sulfonic acid co-treated with Inulin] results in decreased expression of KPNA1 mRNA (PMID 36331819)
- [perfluorooctane sulfonic acid co-treated with Inulin] results in increased expression of KRT23 mRNA (PMID 36331819)
- [perfluorooctane sulfonic acid co-treated with Inulin] results in decreased expression of KRT7 mRNA (PMID 36331819)
- [perfluorooctane sulfonic acid co-treated with Inulin] results in increased expression of KRT8 mRNA (PMID 36331819)
- [perfluorooctane sulfonic acid co-treated with Inulin] results in increased expression of KYAT1 mRNA (PMID 36331819)
- [perfluorooctane sulfonic acid co-treated with Inulin] results in increased expression of KYAT3 mRNA (PMID 36331819)
- [perfluorooctane sulfonic acid co-treated with Inulin] results in increased expression of L3HYPDH mRNA (PMID 36331819)
- [perfluorooctane sulfonic acid co-treated with Inulin] results in decreased expression of LAMA2 mRNA (PMID 36331819)
- [perfluorooctane sulfonic acid co-treated with Inulin] results in decreased expression of LAMB3 mRNA (PMID 36331819)
- [perfluorooctane sulfonic acid co-treated with Inulin] results in decreased expression of LAMC3 mRNA (PMID 36331819)
- [perfluorooctane sulfonic acid co-treated with Inulin] results in increased expression of LAMTOR2 mRNA (PMID 36331819)
- [perfluorooctane sulfonic acid co-treated with Inulin] results in decreased expression of LARGE2 mRNA (PMID 36331819)
- [perfluorooctane sulfonic acid co-treated with Inulin] results in decreased expression of LARP1 mRNA (PMID 36331819)
- [perfluorooctane sulfonic acid co-treated with Inulin] results in increased expression of LARS2 mRNA (PMID 36331819)
- [perfluorooctane sulfonic acid co-treated with Inulin] results in decreased expression of LASP1 mRNA (PMID 36331819)
- [perfluorooctane sulfonic acid co-treated with Inulin] results in decreased expression of LBH mRNA (PMID 36331819)
- [perfluorooctane sulfonic acid co-treated with Inulin] results in decreased expression of LCAT mRNA (PMID 36331819)
- [perfluorooctane sulfonic acid co-treated with Inulin] results in decreased expression of LDHA mRNA (PMID 36331819)
- [perfluorooctane sulfonic acid co-treated with Inulin] results in decreased expression of LENG8 mRNA (PMID 36331819)
- [perfluorooctane sulfonic acid co-treated with Inulin] results in decreased expression of LENG9 mRNA (PMID 36331819)
- [perfluorooctane sulfonic acid co-treated with Inulin] results in decreased expression of LETM1 mRNA (PMID 36331819)
- [perfluorooctane sulfonic acid co-treated with Inulin] results in increased expression of LGALS1 mRNA (PMID 36331819)
- [perfluorooctane sulfonic acid co-treated with Inulin] results in decreased expression of LGALS8 mRNA (PMID 36331819)
- [perfluorooctane sulfonic acid co-treated with Inulin] results in decreased expression of LGALS9 mRNA (PMID 36331819)
- [perfluorooctane sulfonic acid co-treated with Inulin] results in decreased expression of LHX6 mRNA (PMID 36331819)
- [perfluorooctane sulfonic acid co-treated with Inulin] results in decreased expression of LIG4 mRNA (PMID 36331819)
- [perfluorooctane sulfonic acid co-treated with Inulin] results in increased expression of LIMD2 mRNA (PMID 36331819)
- [perfluorooctane sulfonic acid co-treated with Inulin] results in increased expression of LIMK1 mRNA (PMID 36331819)
- [perfluorooctane sulfonic acid co-treated with Inulin] results in decreased expression of LIPA mRNA (PMID 36331819)
- [perfluorooctane sulfonic acid co-treated with Inulin] results in decreased expression of LIPG mRNA (PMID 36331819)
- [perfluorooctane sulfonic acid co-treated with Inulin] results in decreased expression of LITAF mRNA (PMID 36331819)
- [perfluorooctane sulfonic acid co-treated with Inulin] results in decreased expression of LOX mRNA (PMID 36331819)
- [perfluorooctane sulfonic acid co-treated with Inulin] results in decreased expression of LOXL1 mRNA (PMID 36331819)
- [perfluorooctane sulfonic acid co-treated with Inulin] results in decreased expression of LOXL4 mRNA (PMID 36331819)
- [perfluorooctane sulfonic acid co-treated with Inulin] results in increased expression of LPAR4 mRNA (PMID 36331819)
- [perfluorooctane sulfonic acid co-treated with Inulin] results in increased expression of LPCAT3 mRNA (PMID 36331819)
- [perfluorooctane sulfonic acid co-treated with Inulin] results in decreased expression of LPIN1 mRNA (PMID 36331819)
- [perfluorooctane sulfonic acid co-treated with Inulin] results in increased expression of LPL mRNA (PMID 36331819)
- [perfluorooctane sulfonic acid co-treated with Inulin] results in decreased expression of LRFN3 mRNA (PMID 36331819)
- [perfluorooctane sulfonic acid co-treated with Inulin] results in decreased expression of LRP10 mRNA (PMID 36331819)
- [perfluorooctane sulfonic acid co-treated with Inulin] results in decreased expression of LRP5 mRNA (PMID 36331819)
- [perfluorooctane sulfonic acid co-treated with Inulin] results in decreased expression of LRRC18 mRNA (PMID 36331819)
- [perfluorooctane sulfonic acid co-treated with Inulin] results in increased expression of LRRC19 mRNA (PMID 36331819)
- [perfluorooctane sulfonic acid co-treated with Inulin] results in increased expression of LRRC51 mRNA (PMID 36331819)
- [perfluorooctane sulfonic acid co-treated with Inulin] results in decreased expression of LRRC59 mRNA (PMID 36331819)
- [perfluorooctane sulfonic acid co-treated with Inulin] results in decreased expression of LRRFIP1 mRNA (PMID 36331819)
- [perfluorooctane sulfonic acid co-treated with Inulin] results in increased expression of LRSAM1 mRNA (PMID 36331819)
- [perfluorooctane sulfonic acid co-treated with Inulin] results in increased expression of LSM10 mRNA (PMID 36331819)
- [perfluorooctane sulfonic acid co-treated with Inulin] results in increased expression of LSM4 mRNA (PMID 36331819)
- [perfluorooctane sulfonic acid co-treated with Inulin] results in decreased expression of LTBP2 mRNA (PMID 36331819)
- [perfluorooctane sulfonic acid co-treated with Inulin] results in decreased expression of LTBP3 mRNA (PMID 36331819)
- [perfluorooctane sulfonic acid co-treated with Inulin] results in increased expression of LTBR mRNA (PMID 36331819)
- [perfluorooctane sulfonic acid co-treated with Inulin] results in decreased expression of LUM mRNA (PMID 36331819)
- [perfluorooctane sulfonic acid co-treated with Inulin] results in decreased expression of LURAP1L mRNA (PMID 36331819)
- [perfluorooctane sulfonic acid co-treated with Inulin] results in decreased expression of LY6A mRNA (PMID 36331819)
- [perfluorooctane sulfonic acid co-treated with Inulin] results in decreased expression of LY6C2 mRNA (PMID 36331819)
- [perfluorooctane sulfonic acid co-treated with Inulin] results in decreased expression of LY6E mRNA (PMID 36331819)
- [perfluorooctane sulfonic acid co-treated with Inulin] results in decreased expression of LYNX1 mRNA (PMID 36331819)
- [perfluorooctane sulfonic acid co-treated with Inulin] results in increased expression of LYPLAL1 mRNA (PMID 36331819)
- [perfluorooctane sulfonic acid co-treated with Inulin] results in increased expression of LYRM9 mRNA (PMID 36331819)
- [perfluorooctane sulfonic acid co-treated with Inulin] results in increased expression of LYSMD1 mRNA (PMID 36331819)
- [perfluorooctane sulfonic acid co-treated with Inulin] results in decreased expression of LZIC mRNA (PMID 36331819)
- [perfluorooctane sulfonic acid co-treated with Inulin] results in decreased expression of MAFB mRNA (PMID 36331819)
- [perfluorooctane sulfonic acid co-treated with Inulin] results in decreased expression of MAGI3 mRNA (PMID 36331819)
- [perfluorooctane sulfonic acid co-treated with Inulin] results in increased expression of MAIP1 mRNA (PMID 36331819)
- [perfluorooctane sulfonic acid co-treated with Inulin] results in decreased expression of MAMDC2 mRNA (PMID 36331819)
- [perfluorooctane sulfonic acid co-treated with Inulin] results in decreased expression of MANSC1 mRNA (PMID 36331819)
- [perfluorooctane sulfonic acid co-treated with Inulin] results in increased expression of MAOA mRNA (PMID 36331819)
- [perfluorooctane sulfonic acid co-treated with Inulin] results in increased expression of MAP2K3 mRNA (PMID 36331819)
- [perfluorooctane sulfonic acid co-treated with Inulin] results in decreased expression of MAP3K21 mRNA (PMID 36331819)
- [perfluorooctane sulfonic acid co-treated with Inulin] results in decreased expression of MAP3K5 mRNA (PMID 36331819)
- [perfluorooctane sulfonic acid co-treated with Inulin] results in decreased expression of MAP4K4 mRNA (PMID 36331819)
- [perfluorooctane sulfonic acid co-treated with Inulin] results in decreased expression of MAP7 mRNA (PMID 36331819)
- [perfluorooctane sulfonic acid co-treated with Inulin] results in decreased expression of MAP7D1 mRNA (PMID 36331819)
- [perfluorooctane sulfonic acid co-treated with Inulin] results in decreased expression of MAPKAP1 mRNA (PMID 36331819)
- [perfluorooctane sulfonic acid co-treated with Inulin] results in decreased expression of MAPKAPK3 mRNA (PMID 36331819)
- [perfluorooctane sulfonic acid co-treated with Inulin] results in decreased expression of MARF1 mRNA (PMID 36331819)
- [perfluorooctane sulfonic acid co-treated with Inulin] results in decreased expression of MARK3 mRNA (PMID 36331819)
- [perfluorooctane sulfonic acid co-treated with Inulin] results in decreased expression of MARVELD3 mRNA (PMID 36331819)
- [perfluorooctane sulfonic acid co-treated with Inulin] results in decreased expression of MAT1A mRNA (PMID 36331819)
- [perfluorooctane sulfonic acid co-treated with Inulin] results in increased expression of MAT2A mRNA (PMID 36331819)
- [perfluorooctane sulfonic acid co-treated with Inulin] results in increased expression of MBD3 mRNA (PMID 36331819)
- [perfluorooctane sulfonic acid co-treated with Inulin] results in decreased expression of MBP mRNA (PMID 36331819)
- [perfluorooctane sulfonic acid co-treated with Inulin] results in decreased expression of MCC mRNA (PMID 36331819)
- [perfluorooctane sulfonic acid co-treated with Inulin] results in increased expression of MCEE mRNA (PMID 36331819)
- [perfluorooctane sulfonic acid co-treated with Inulin] results in decreased expression of MCM10 mRNA (PMID 36331819)
- [perfluorooctane sulfonic acid co-treated with Inulin] results in increased expression of MCM2 mRNA (PMID 36331819)
- [perfluorooctane sulfonic acid co-treated with Inulin] results in decreased expression of MCM8 mRNA (PMID 36331819)
- [perfluorooctane sulfonic acid co-treated with Inulin] results in increased expression of MDH2 mRNA (PMID 36331819)
- [perfluorooctane sulfonic acid co-treated with Inulin] results in increased expression of ME1 mRNA (PMID 36331819)
- [perfluorooctane sulfonic acid co-treated with Inulin] results in decreased expression of MED13 mRNA (PMID 36331819)
- [perfluorooctane sulfonic acid co-treated with Inulin] results in increased expression of MEIG1 mRNA (PMID 36331819)
- [perfluorooctane sulfonic acid co-treated with Inulin] results in decreased expression of MEOX1 mRNA (PMID 36331819)
- [perfluorooctane sulfonic acid co-treated with Inulin] results in increased expression of MESP2 mRNA (PMID 36331819)
- [perfluorooctane sulfonic acid co-treated with Inulin] results in increased expression of METTL22 mRNA (PMID 36331819)
- [perfluorooctane sulfonic acid co-treated with Inulin] results in increased expression of METTL9 mRNA (PMID 36331819)
- [perfluorooctane sulfonic acid co-treated with Inulin] results in decreased expression of MFAP1A mRNA (PMID 36331819)
- [perfluorooctane sulfonic acid co-treated with Inulin] results in decreased expression of MFSD2A mRNA (PMID 36331819)
- [perfluorooctane sulfonic acid co-treated with Inulin] results in increased expression of MFSD3 mRNA (PMID 36331819)
- [perfluorooctane sulfonic acid co-treated with Inulin] results in decreased expression of MGA mRNA (PMID 36331819)
- [perfluorooctane sulfonic acid co-treated with Inulin] results in decreased expression of MGAT1 mRNA (PMID 36331819)
- [perfluorooctane sulfonic acid co-treated with Inulin] results in increased expression of MGMT mRNA (PMID 36331819)
- [perfluorooctane sulfonic acid co-treated with Inulin] results in decreased expression of MGP mRNA (PMID 36331819)
- [perfluorooctane sulfonic acid co-treated with Inulin] results in increased expression of MGST1 mRNA (PMID 36331819)
- [perfluorooctane sulfonic acid co-treated with Inulin] results in increased expression of MGST3 mRNA (PMID 36331819)
- [perfluorooctane sulfonic acid co-treated with Inulin] results in decreased expression of MICAL1 mRNA (PMID 36331819)
- [perfluorooctane sulfonic acid co-treated with Inulin] results in decreased expression of MICAL3 mRNA (PMID 36331819)
- [perfluorooctane sulfonic acid co-treated with Inulin] results in increased expression of MICU2 mRNA (PMID 36331819)
- [perfluorooctane sulfonic acid co-treated with Inulin] results in decreased expression of MIDEAS mRNA (PMID 36331819)
- [perfluorooctane sulfonic acid co-treated with Inulin] results in decreased expression of MIDN mRNA (PMID 36331819)
- [perfluorooctane sulfonic acid co-treated with Inulin] results in increased expression of MIEF2 mRNA (PMID 36331819)
- [perfluorooctane sulfonic acid co-treated with Inulin] results in increased expression of MIOS mRNA (PMID 36331819)
- [perfluorooctane sulfonic acid co-treated with Inulin] results in increased expression of MIPEP mRNA (PMID 36331819)
- [perfluorooctane sulfonic acid co-treated with Inulin] results in increased expression of MIRT2 mRNA (PMID 36331819)
- [perfluorooctane sulfonic acid co-treated with Inulin] results in increased expression of MLEC mRNA (PMID 36331819)
- [perfluorooctane sulfonic acid co-treated with Inulin] results in decreased expression of MLLT3 mRNA (PMID 36331819)
- [perfluorooctane sulfonic acid co-treated with Inulin] results in increased expression of MMAB mRNA (PMID 36331819)
- [perfluorooctane sulfonic acid co-treated with Inulin] results in decreased expression of MMD2 mRNA (PMID 36331819)
- [perfluorooctane sulfonic acid co-treated with Inulin] results in decreased expression of MMP14 mRNA (PMID 36331819)
- [perfluorooctane sulfonic acid co-treated with Inulin] results in increased expression of MMP15 mRNA (PMID 36331819)
- [perfluorooctane sulfonic acid co-treated with Inulin] results in decreased expression of MMP2 mRNA (PMID 36331819)
- [perfluorooctane sulfonic acid co-treated with Inulin] results in decreased expression of MMRN1 mRNA (PMID 36331819)
- [perfluorooctane sulfonic acid co-treated with Inulin] results in decreased expression of MN1 mRNA (PMID 36331819)
- [perfluorooctane sulfonic acid co-treated with Inulin] results in decreased expression of MOB3C mRNA (PMID 36331819)
- [perfluorooctane sulfonic acid co-treated with Inulin] results in decreased expression of MOB4 mRNA (PMID 36331819)
- [perfluorooctane sulfonic acid co-treated with Inulin] results in increased expression of MOCOS mRNA (PMID 36331819)
- [perfluorooctane sulfonic acid co-treated with Inulin] results in increased expression of MOGAT1 mRNA (PMID 36331819)
- [perfluorooctane sulfonic acid co-treated with Inulin] results in increased expression of MOGAT2 mRNA (PMID 36331819)
- [perfluorooctane sulfonic acid co-treated with Inulin] results in decreased expression of MON2 mRNA (PMID 36331819)
- [perfluorooctane sulfonic acid co-treated with Inulin] results in decreased expression of MORF4L2 mRNA (PMID 36331819)
- [perfluorooctane sulfonic acid co-treated with Inulin] results in increased expression of MORN2 mRNA (PMID 36331819)
- [perfluorooctane sulfonic acid co-treated with Inulin] results in decreased expression of MOV10 mRNA (PMID 36331819)
- [perfluorooctane sulfonic acid co-treated with Inulin] results in increased expression of MPDU1 mRNA (PMID 36331819)
- [perfluorooctane sulfonic acid co-treated with Inulin] results in decreased expression of MPP2 mRNA (PMID 36331819)
- [perfluorooctane sulfonic acid co-treated with Inulin] results in decreased expression of MPPE1 mRNA (PMID 36331819)
- [perfluorooctane sulfonic acid co-treated with Inulin] results in decreased expression of MPRIP mRNA (PMID 36331819)
- [perfluorooctane sulfonic acid co-treated with Inulin] results in increased expression of MPV17L mRNA (PMID 36331819)
- [perfluorooctane sulfonic acid co-treated with Inulin] results in increased expression of MRAP mRNA (PMID 36331819)
- [perfluorooctane sulfonic acid co-treated with Inulin] results in increased expression of MRAS mRNA (PMID 36331819)
- [perfluorooctane sulfonic acid co-treated with Inulin] results in decreased expression of MRC2 mRNA (PMID 36331819)
- [perfluorooctane sulfonic acid co-treated with Inulin] results in increased expression of MREG mRNA (PMID 36331819)
- [perfluorooctane sulfonic acid co-treated with Inulin] results in increased expression of MRM2 mRNA (PMID 36331819)
- [perfluorooctane sulfonic acid co-treated with Inulin] results in increased expression of MRNIP mRNA (PMID 36331819)
- [perfluorooctane sulfonic acid co-treated with Inulin] results in increased expression of MRPL14 mRNA (PMID 36331819)
- [perfluorooctane sulfonic acid co-treated with Inulin] results in increased expression of MRPL15 mRNA (PMID 36331819)
- [perfluorooctane sulfonic acid co-treated with Inulin] results in increased expression of MRPL16 mRNA (PMID 36331819)
- [perfluorooctane sulfonic acid co-treated with Inulin] results in increased expression of MRPL45 mRNA (PMID 36331819)
- [perfluorooctane sulfonic acid co-treated with Inulin] results in increased expression of MRPL49 mRNA (PMID 36331819)
- [perfluorooctane sulfonic acid co-treated with Inulin] results in increased expression of MRPL54 mRNA (PMID 36331819)
- [perfluorooctane sulfonic acid co-treated with Inulin] results in increased expression of MRPS10 mRNA (PMID 36331819)
- [perfluorooctane sulfonic acid co-treated with Inulin] results in increased expression of MRPS14 mRNA (PMID 36331819)
- [perfluorooctane sulfonic acid co-treated with Inulin] results in increased expression of MRPS15 mRNA (PMID 36331819)
- [perfluorooctane sulfonic acid co-treated with Inulin] results in increased expression of MRPS28 mRNA (PMID 36331819)
- [perfluorooctane sulfonic acid co-treated with Inulin] results in increased expression of MRPS5 mRNA (PMID 36331819)
- [perfluorooctane sulfonic acid co-treated with Inulin] results in increased expression of MRTO4 mRNA (PMID 36331819)
- [perfluorooctane sulfonic acid co-treated with Inulin] results in decreased expression of MS4A6B mRNA (PMID 36331819)
- [perfluorooctane sulfonic acid co-treated with Inulin] results in increased expression of MSRA mRNA (PMID 36331819)
- [perfluorooctane sulfonic acid co-treated with Inulin] results in increased expression of MSRB2 mRNA (PMID 36331819)
- [perfluorooctane sulfonic acid co-treated with Inulin] results in increased expression of MSTO1 mRNA (PMID 36331819)
- [perfluorooctane sulfonic acid co-treated with Inulin] results in increased expression of MTAP mRNA (PMID 36331819)
- [perfluorooctane sulfonic acid co-treated with Inulin] results in decreased expression of MTCL2 mRNA (PMID 36331819)
- [perfluorooctane sulfonic acid co-treated with Inulin] results in decreased expression of MTF1 mRNA (PMID 36331819)
- [perfluorooctane sulfonic acid co-treated with Inulin] results in decreased expression of MTHFD1L mRNA (PMID 36331819)
- [perfluorooctane sulfonic acid co-treated with Inulin] results in decreased expression of MTHFR mRNA (PMID 36331819)
- [perfluorooctane sulfonic acid co-treated with Inulin] results in decreased expression of MTNR1A mRNA (PMID 36331819)
- [perfluorooctane sulfonic acid co-treated with Inulin] results in decreased expression of MUG1 mRNA (PMID 36331819)
- [perfluorooctane sulfonic acid co-treated with Inulin] results in decreased expression of MUG2 mRNA (PMID 36331819)
